A compound

[Properties]
Formula: C8Cl8
Exact mass: 375.7508
Mol weight: 379.70

[Classification]
Endocrine disrupting compounds > Plasticizers and plastics > Styrenes

This compound is Octachlorostyrene.
KEGG compound C18148

[Cross-references]
CAS: 29082-74-4
PubChem: 96024365
ChEBI: 81542
J-GLOBAL: J596.887I
